Aminoimidazole (cpd03106) in ModelSEED biochemistry

formula C3H6N3, charge 1, mass 84.0; SMILES Nc1c[nH]c[nH+]1; InChIKey QRZMXADUXZADTF-UHFFFAOYSA-O

Synonyms: 1H-imidazol-4-amine; 4-(or 5-)aminoimidazole; 4-Aminoimidazole; 4-aminoimidazole; 5-Aminoimidazole; 5-aminoimidazole; amino-imidazole

KEGG C05239; MetaCyc AMINO-IMIDAZOLE, CPD-54; ChEBI 16607

Formed in:
- NH3 + Imidazolone => H2O + Aminoimidazole (rxn03234, EC 3.5.4.8)
- H+ + 5-Amino-4-imidazole carboxylate => CO2 + Aminoimidazole (rxn03235, EC 4.1.1.-)
- 5-Amino-4-imidazole carboxylate <=> CO + Aminoimidazole (rxn31449)
Consumed in:
- 2 H2O + Aminoimidazole => NH3 + Formiminoglycine (rxn50159)